Complex: MBD1-Suv39h1-HP1 complex
Species: Homo sapiens
Database: CORUM
Description: MBD1 tethers the Suv39h1-HP1 complex to methylated DNA regions. MBD1 interacts with Suv39h1-HP1 complex via MBD domain.
Functions: nucleus; protein methylation; regulation of gene expression; negative regulation of DNA-templated transcription; genomic imprinting
Purification: anti bait coimmunoprecipitation; pull down
Reference: PMID 12711603

Subunits (3):
- CBX5 (chromobox 5): Chromobox protein homolog 5
- MBD1 (methyl-CpG binding domain protein 1): Methyl-CpG-binding domain protein 1
- SUV39H1 (SUV39H1 histone lysine methyltransferase): Histone-lysine N-methyltransferase SUV39H1
